Reaction: UDPglucuronate + Grepafloxacin <-> UDP + Grepafloxacin beta-D-glucuronide (SABIO-RK)

Homo sapiens: glucuronosyltransferase (EC 2.4.1.17).
  Grepafloxacin + UDPglucuronate => Grepafloxacin beta-D-glucuronide + UDP; rate law Michaelis-Menten; pH 7.4, 37 °C; concentration(unknown compound) 0.5 mg/ml, Vmax/Km(Grepafloxacin) 3.667e-07 l g^-1 s^-1, concentration(UDPglucuronate) 0.003 M, concentration(Grepafloxacin) 1e-05 to 0.0025 M, Km(Grepafloxacin) 0.0052 ± 0.00087 M, Vmax 1.917e-09 ± 2.167e-10 mol s^-1 g^-1
  Grepafloxacin + UDPglucuronate => Grepafloxacin beta-D-glucuronide + UDP; rate law Michaelis-Menten; recombinant; pH 7.4, 37 °C; concentration(Grepafloxacin) 1e-05 to 0.0025 M, Vmax 1.317e-10 ± 1.233e-11 mol s^-1 g^-1, Vmax/Km(Grepafloxacin) 4.833e-08 l g^-1 s^-1, Km(Grepafloxacin) 0.0027 ± 0.0003 M, concentration(unknown compound) 0.5 mg/ml, concentration(UDPglucuronate) 0.003 M
  UDPglucuronate + Grepafloxacin => Grepafloxacin beta-D-glucuronide + UDP; rate law Michaelis-Menten; recombinant; pH 7.4, 37 °C; concentration(UDPglucuronate) 0.003 M, concentration(Grepafloxacin) 1e-05 to 0.0025 M, Km(Grepafloxacin) 0.0021 ± 0.0001 M, concentration(unknown compound) 0.5 mg/ml, Vmax/Km(Grepafloxacin) 1.117e-06 l g^-1 s^-1, Vmax 2.35e-09 ± 9.717e-11 mol s^-1 g^-1